# MID2
Organism: Homo sapiens
Identifier: Q9UJV3
Protein name: E3 ubiquitin-protein ligase MID2

Regulation collected from pathway and interaction resources:
- BIRC6+RPS27A complex activates MID2 [SIGNOR; PMID 34199813]
- BIRC6+UBA52 complex activates MID2 [SIGNOR; PMID 34199813]
- BIRC6+UBB complex activates MID2 [SIGNOR; PMID 34199813]
- BIRC6+UBC complex activates MID2 [SIGNOR; PMID 34199813]
- RPS27A+UBE2A complex activates MID2 [SIGNOR; PMID 34199813]
- RPS27A+UBE2B complex activates MID2 [SIGNOR; PMID 34199813]
- RPS27A+UBE2C complex activates MID2 [SIGNOR; PMID 34199813]
- RPS27A+UBE2D1 complex activates MID2 [SIGNOR; PMID 34199813]
- RPS27A+UBE2D2 complex activates MID2 [SIGNOR; PMID 34199813]
- RPS27A+UBE2D3 complex activates MID2 [SIGNOR; PMID 34199813]
- RPS27A+UBE2D4 complex activates MID2 [SIGNOR; PMID 34199813]
- RPS27A+UBE2E1 complex activates MID2 [SIGNOR; PMID 34199813]
- RPS27A+UBE2E2 complex activates MID2 [SIGNOR; PMID 34199813]
- RPS27A+UBE2E3 complex activates MID2 [SIGNOR; PMID 34199813]
- RPS27A+UBE2G1 complex activates MID2 [SIGNOR; PMID 34199813]
- RPS27A+UBE2G2 complex activates MID2 [SIGNOR; PMID 34199813]
- RPS27A+UBE2H complex activates MID2 [SIGNOR; PMID 34199813]
- RPS27A+UBE2I complex activates MID2 [SIGNOR; PMID 34199813]
- RPS27A+UBE2J1 complex activates MID2 [SIGNOR; PMID 34199813]
- RPS27A+UBE2J2 complex activates MID2 [SIGNOR; PMID 34199813]
- RPS27A+UBE2K complex activates MID2 [SIGNOR; PMID 34199813]
- RPS27A+UBE2L3 complex activates MID2 [SIGNOR; PMID 34199813]
- RPS27A+UBE2L5 complex activates MID2 [SIGNOR; PMID 34199813]
- RPS27A+UBE2L6 complex activates MID2 [SIGNOR; PMID 34199813]
- RPS27A+UBE2M complex activates MID2 [SIGNOR; PMID 34199813]
- RPS27A+UBE2N complex activates MID2 [SIGNOR; PMID 34199813]
- RPS27A+UBE2NL complex activates MID2 [SIGNOR; PMID 34199813]
- RPS27A+UBE2Q1 complex activates MID2 [SIGNOR; PMID 34199813]
- RPS27A+UBE2Q2 complex activates MID2 [SIGNOR; PMID 34199813]
- RPS27A+UBE2R2 complex activates MID2 [SIGNOR; PMID 34199813]
- RPS27A+UBE2S complex activates MID2 [SIGNOR; PMID 34199813]
- RPS27A+UBE2T complex activates MID2 [SIGNOR; PMID 34199813]
- RPS27A+UBE2U complex activates MID2 [SIGNOR; PMID 34199813]
- RPS27A+UBE2V1 complex activates MID2 [SIGNOR; PMID 34199813]
- RPS27A+UBE2V2 complex activates MID2 [SIGNOR; PMID 34199813]
- RPS27A+UBE2W complex activates MID2 [SIGNOR; PMID 34199813]
- RPS27A+UBE2Z complex activates MID2 [SIGNOR; PMID 34199813]
- UBA52+UBE2A complex activates MID2 [SIGNOR; PMID 34199813]
- UBA52+UBE2B complex activates MID2 [SIGNOR; PMID 34199813]
- UBA52+UBE2C complex activates MID2 [SIGNOR; PMID 34199813]
- UBA52+UBE2D1 complex activates MID2 [SIGNOR; PMID 34199813]
- UBA52+UBE2D2 complex activates MID2 [SIGNOR; PMID 34199813]
- UBA52+UBE2D3 complex activates MID2 [SIGNOR; PMID 34199813]
- UBA52+UBE2D4 complex activates MID2 [SIGNOR; PMID 34199813]
- UBA52+UBE2E1 complex activates MID2 [SIGNOR; PMID 34199813]
- UBA52+UBE2E2 complex activates MID2 [SIGNOR; PMID 34199813]
- UBA52+UBE2E3 complex activates MID2 [SIGNOR; PMID 34199813]
- UBA52+UBE2G1 complex activates MID2 [SIGNOR; PMID 34199813]
- UBA52+UBE2G2 complex activates MID2 [SIGNOR; PMID 34199813]
- UBA52+UBE2H complex activates MID2 [SIGNOR; PMID 34199813]
- UBA52+UBE2I complex activates MID2 [SIGNOR; PMID 34199813]
- UBA52+UBE2J1 complex activates MID2 [SIGNOR; PMID 34199813]
- UBA52+UBE2J2 complex activates MID2 [SIGNOR; PMID 34199813]
- UBA52+UBE2K complex activates MID2 [SIGNOR; PMID 34199813]
- UBA52+UBE2L3 complex activates MID2 [SIGNOR; PMID 34199813]
- UBA52+UBE2L5 complex activates MID2 [SIGNOR; PMID 34199813]
- UBA52+UBE2L6 complex activates MID2 [SIGNOR; PMID 34199813]
- UBA52+UBE2M complex activates MID2 [SIGNOR; PMID 34199813]
- UBA52+UBE2N complex activates MID2 [SIGNOR; PMID 34199813]
- UBA52+UBE2NL complex activates MID2 [SIGNOR; PMID 34199813]
- UBA52+UBE2Q1 complex activates MID2 [SIGNOR; PMID 34199813]
- UBA52+UBE2Q2 complex activates MID2 [SIGNOR; PMID 34199813]
- UBA52+UBE2R2 complex activates MID2 [SIGNOR; PMID 34199813]
- UBA52+UBE2S complex activates MID2 [SIGNOR; PMID 34199813]
- UBA52+UBE2T complex activates MID2 [SIGNOR; PMID 34199813]
- UBA52+UBE2U complex activates MID2 [SIGNOR; PMID 34199813]
- UBA52+UBE2V1 complex activates MID2 [SIGNOR; PMID 34199813]
- UBA52+UBE2V2 complex activates MID2 [SIGNOR; PMID 34199813]
- UBA52+UBE2W complex activates MID2 [SIGNOR; PMID 34199813]
- UBA52+UBE2Z complex activates MID2 [SIGNOR; PMID 34199813]
- UBB+UBE2A complex activates MID2 [SIGNOR; PMID 34199813]
- UBB+UBE2B complex activates MID2 [SIGNOR; PMID 34199813]
- UBB+UBE2C complex activates MID2 [SIGNOR; PMID 34199813]
- UBB+UBE2D1 complex activates MID2 [SIGNOR; PMID 34199813]
- UBB+UBE2D2 complex activates MID2 [SIGNOR; PMID 34199813]
- UBB+UBE2D3 complex activates MID2 [SIGNOR; PMID 34199813]
- UBB+UBE2D4 complex activates MID2 [SIGNOR; PMID 34199813]
- UBB+UBE2E1 complex activates MID2 [SIGNOR; PMID 34199813]
- UBB+UBE2E2 complex activates MID2 [SIGNOR; PMID 34199813]
- UBB+UBE2E3 complex activates MID2 [SIGNOR; PMID 34199813]
- UBB+UBE2G1 complex activates MID2 [SIGNOR; PMID 34199813]
- UBB+UBE2G2 complex activates MID2 [SIGNOR; PMID 34199813]
- UBB+UBE2H complex activates MID2 [SIGNOR; PMID 34199813]
- UBB+UBE2I complex activates MID2 [SIGNOR; PMID 34199813]
- UBB+UBE2J1 complex activates MID2 [SIGNOR; PMID 34199813]
- UBB+UBE2J2 complex activates MID2 [SIGNOR; PMID 34199813]
- UBB+UBE2K complex activates MID2 [SIGNOR; PMID 34199813]
- UBB+UBE2L3 complex activates MID2 [SIGNOR; PMID 34199813]
- UBB+UBE2L5 complex activates MID2 [SIGNOR; PMID 34199813]
- UBB+UBE2L6 complex activates MID2 [SIGNOR; PMID 34199813]
- UBB+UBE2M complex activates MID2 [SIGNOR; PMID 34199813]
- UBB+UBE2N complex activates MID2 [SIGNOR; PMID 34199813]
- UBB+UBE2NL complex activates MID2 [SIGNOR; PMID 34199813]
- UBB+UBE2Q1 complex activates MID2 [SIGNOR; PMID 34199813]
- UBB+UBE2Q2 complex activates MID2 [SIGNOR; PMID 34199813]
- UBB+UBE2R2 complex activates MID2 [SIGNOR; PMID 34199813]
- UBB+UBE2S complex activates MID2 [SIGNOR; PMID 34199813]
- UBB+UBE2T complex activates MID2 [SIGNOR; PMID 34199813]
- UBB+UBE2U complex activates MID2 [SIGNOR; PMID 34199813]
- UBB+UBE2V1 complex activates MID2 [SIGNOR; PMID 34199813]
- UBB+UBE2V2 complex activates MID2 [SIGNOR; PMID 34199813]
- UBB+UBE2W complex activates MID2 [SIGNOR; PMID 34199813]
- UBB+UBE2Z complex activates MID2 [SIGNOR; PMID 34199813]
- UBC+UBE2A complex activates MID2 [SIGNOR; PMID 34199813]
- UBC+UBE2B complex activates MID2 [SIGNOR; PMID 34199813]
- UBC+UBE2C complex activates MID2 [SIGNOR; PMID 34199813]
- UBC+UBE2D1 complex activates MID2 [SIGNOR; PMID 34199813]
- UBC+UBE2D2 complex activates MID2 [SIGNOR; PMID 34199813]
- UBC+UBE2D3 complex activates MID2 [SIGNOR; PMID 34199813]
- UBC+UBE2D4 complex activates MID2 [SIGNOR; PMID 34199813]
- UBC+UBE2E1 complex activates MID2 [SIGNOR; PMID 34199813]
- UBC+UBE2E2 complex activates MID2 [SIGNOR; PMID 34199813]
- UBC+UBE2E3 complex activates MID2 [SIGNOR; PMID 34199813]
- UBC+UBE2G1 complex activates MID2 [SIGNOR; PMID 34199813]
- UBC+UBE2G2 complex activates MID2 [SIGNOR; PMID 34199813]
- UBC+UBE2H complex activates MID2 [SIGNOR; PMID 34199813]
- UBC+UBE2I complex activates MID2 [SIGNOR; PMID 34199813]
- UBC+UBE2J1 complex activates MID2 [SIGNOR; PMID 34199813]
- UBC+UBE2J2 complex activates MID2 [SIGNOR; PMID 34199813]
- UBC+UBE2K complex activates MID2 [SIGNOR; PMID 34199813]
- UBC+UBE2L3 complex activates MID2 [SIGNOR; PMID 34199813]
- UBC+UBE2L5 complex activates MID2 [SIGNOR; PMID 34199813]
- UBC+UBE2L6 complex activates MID2 [SIGNOR; PMID 34199813]
- UBC+UBE2M complex activates MID2 [SIGNOR; PMID 34199813]
- UBC+UBE2N complex activates MID2 [SIGNOR; PMID 34199813]
- UBC+UBE2NL complex activates MID2 [SIGNOR; PMID 34199813]
- UBC+UBE2Q1 complex activates MID2 [SIGNOR; PMID 34199813]
- UBC+UBE2Q2 complex activates MID2 [SIGNOR; PMID 34199813]
- UBC+UBE2R2 complex activates MID2 [SIGNOR; PMID 34199813]
- UBC+UBE2S complex activates MID2 [SIGNOR; PMID 34199813]
- UBC+UBE2T complex activates MID2 [SIGNOR; PMID 34199813]
- UBC+UBE2U complex activates MID2 [SIGNOR; PMID 34199813]
- UBC+UBE2V1 complex activates MID2 [SIGNOR; PMID 34199813]
- UBC+UBE2V2 complex activates MID2 [SIGNOR; PMID 34199813]
- UBC+UBE2W complex activates MID2 [SIGNOR; PMID 34199813]
- UBC+UBE2Z complex activates MID2 [SIGNOR; PMID 34199813]
- Binding partners, no direction known: ADAMTSL4 [HuRI, IntAct; PMID 25416956, 32296183]; BYSL [HuRI, InnateDB, IntAct; PMID 25416956, 32296183]; CBX8 [HuRI, IntAct; PMID 25416956, 32296183]; CCHCR1 [HuRI, IntAct; PMID 25416956, 32296183]; CTSZ [HuRI, IntAct; PMID 25416956, 32296183]; DGCR6L [HuRI, IntAct; PMID 25416956, 32296183]; DMRT3 [HuRI, IntAct; PMID 25416956, 32296183]; DYDC1 [HPRD, HuRI, SPIKE; PMID 16189514, 17145710]; FAM161A [HuRI, IntAct; PMID 25416956, 32296183]; FAM90A1 [HuRI, IntAct; PMID 25416956, 32296183]; FARS2 [HuRI, IntAct; PMID 25416956, 32296183]; GEM [HuRI, IntAct; PMID 30886144, 32296183]; GFI1B [HPRD, SPIKE; PMID 16713569]; GORASP2 [HuRI, IntAct; PMID 25416956, 32296183]; HOXB9 [HuRI, IntAct; PMID 25416956, 32296183]; IGBP1 [HINT, HPRD, Lit-BM-17, SPIKE; PMID 11685209, 16434393, 33961781, 11806752, 16713569]; LENG1 [HuRI, IntAct; PMID 25416956, 32296183]; LGALS14 [HuRI, IntAct; PMID 25416956, 32296183]; METTL17 [HINT, HuRI, IntAct; PMID 26871637, 25416956]; MFAP1 [HuRI, IntAct; PMID 25416956, 32296183]; MID1 [HINT, HPRD, HuRI, IntAct, Lit-BM-17, SPIKE; PMID 11331580, 11806752, 16434393, 25910212, 33961781, 10400985, 25416956, 32296183, 26748699, 16713569]; MID2 [HINT, HPRD, HuRI, IntAct, Lit-BM-17; PMID 11331580, 11806752, 22829933, 25416956, 32296183]; PPP1R18 [HuRI, IntAct; PMID 25416956, 32296183]; PRPF31 [HINT, HuRI, IntAct; PMID 25910212, 25416956, 32296183]; PSMA1 [HuRI, IntAct; PMID 25416956, 32296183]; SPG21 [HuRI, IntAct; PMID 25416956, 32296183]; SYT17 [HINT, HuRI, IntAct; PMID 33961781, 25416956, 32296183]; THAP7 [HuRI, IntAct; PMID 25416956, 32296183]; TOP3B [HuRI, IntAct; PMID 25416956, 32296183]; TRIM54 [HuRI, IntAct; PMID 25416956, 32296183]
- Binding partners, no direction known: UBE2D1 [HINT, HuRI, IntAct, Lit-BM-17; PMID 21143188, 25416956, 32296183]; UBE2D2 [HINT, HuRI, Lit-BM-17; PMID 21143188]; UBE2D3 [HINT, HuRI, Lit-BM-17; PMID 21143188]; UBE2D4 [HINT, HuRI, IntAct, Lit-BM-17; PMID 21143188, 25416956, 32296183, 19690564]; UBE2E2 [HINT, HuRI, IntAct; PMID 21143188, 25416956, 32296183]; UBE2E3 [HINT, HuRI; PMID 21143188]; UBE2N [HINT, Lit-BM-17; PMID 21143188, 19690564]; ZBTB24 [HuRI, IntAct; PMID 25416956, 32296183]; ZGPAT [HINT, HuRI, IntAct; PMID 26871637, 25416956, 32296183]; ZNF417 [HuRI, IntAct; PMID 25416956, 32296183]; ZNF440 [HuRI, IntAct; PMID 25416956, 32296183]; ZNF564 [HuRI, IntAct; PMID 25416956, 32296183]; ZNF587 [HuRI, IntAct; PMID 25416956, 32296183]; ZSCAN12 [HuRI, IntAct; PMID 25416956, 32296183]

Intercellular roles and location: intracellular